GDNF

Organism: Homo sapiens
Source: NetPath / Institute of Bioinformatics

Steps (the source gives no order):

Reaction 1: Binding
Participants: GAB1, GRB2
References, PMID: 11002419

Reaction 2: Binding
Participants: PXN, CRK
References, PMID: 10208419

Reaction 3: Binding
Participants: DOK6, RET
References, PMID: 15286081

Reaction 4: Binding
Participants: GAB1, PIK3R2:PIK3R1 [cytoplasm]
Where:
  PIK3R2:PIK3R1 = complex of PIK3R2, PIK3R1
References, PMID: 10448070, 11002419

Reaction 5: Transport
Moves between compartments (not named in the source): PRKCE
References, PMID: 15319421

Reaction 6: Binding
Participants: DOK5, RET
References, PMID: 15286081, 11470823

Reaction 7: Binding
Participants: PIK3R1:PIK3R2 [cytoplasm], RET
Where:
  PIK3R1:PIK3R2 = complex of PIK3R1, PIK3R2
References, PMID: 10208419, 10995764

Reaction 8: Binding
Participants: RET, DOK1
References, PMID: 12087092

Reaction 9: Binding
Participants: RET, GFRA1
References, PMID: 10774729

Reaction 10: Binding
Participants: SH2B1, RET
References, PMID: 16569669

Reaction 11: Binding
Participants: RET
References, PMID: 16123037

Reaction 12: Binding
Participants: GRB2, RET
References, PMID: 10409632

Reaction 13: Binding
Participants: NCAM, GDNF
References, PMID: 12837245

Reaction 14: Binding
Participants: GDNF, RET
References, PMID: 8657281

Reaction 15: Binding
Participants: RET, GRB7
References, PMID: 10208419

Reaction 16: Binding
Participants: CRK, BCAR1
References, PMID: 10208419

Reaction 17: Binding
Participants: GAB2, PIK3R1:PIK3R2 [cytoplasm]
References, PMID: 10995764

Reaction 18: Binding
Participants: GFRA1, RET
References, PMID: 8657309, 10774729, 8674117, 15044950

Reaction 19: Binding
Participants: RET, CBL
References, PMID: 15677445

Reaction 20: Binding
Participants: RASA1, DOK1
References, PMID: 10448070

Reaction 21: Binding
Participants: GRB2, SHC3
References, PMID: 12242309

Reaction 22: Binding
Participants: NCAM, GFRA1
References, PMID: 12837245

Reaction 23: Binding
Participants: NCK1, DOK1
References, PMID: 10448070

Reaction 24: Binding
Participants: GAB2, PTPN11
References, PMID: 10995764

Reaction 25: Binding
Participants: FRS2, RET
References, PMID: 11182089

Reaction 26: Binding
Participants: GRB2, FRS2
References, PMID: 11360177

Reaction 27: Binding
Participants: FYN, NCAM
References, PMID: 12837245

Reaction 28: Binding
Participants: DOK4, RET
References, PMID: 11470823

Reaction 29: Binding
Participants: GAB1, SHC1
References, PMID: 11002419, 11360177

Reaction 30: Binding
Participants: SHC1, RET
References, PMID: 10208419, 11002419, 11182089, 10409632

Reaction 31: Binding
Participants: SHC1, GAB2
References, PMID: 10995764

Reaction 32: Binding
Participants: NCAM:GFRA1 [plasma membrane], AGRIN
Where:
  NCAM:GFRA1 = complex of NCAM, GFRA1
References, PMID: 16086701

Reaction 33: Binding
Participants: GAB1, PTPN11
References, PMID: 11360177

Reaction 34: Binding
Participants: GDNF
References, PMID: 11842239

Reaction 35: Binding
Participants: GAB2, GRB2
References, PMID: 10995764

Reaction 36: Binding
Participants: GRB2, SHC1
References, PMID: 11360177

Reaction 37: Binding
Participants: RET, SRC
References, PMID: 11222636, 10774729, 14766744

Reaction 38: Binding
Participants: CRK, RET
References, PMID: 10208419

Reaction 39: Binding
Participants: DOK2, RET
References, PMID: 11470823

Reaction 40: Binding
Participants: RET, CBLB
References, PMID: 16525057

Reaction 41: Binding
Participants: GFRA2, GDNF
References, PMID: 9407096

Reaction 42: Binding
Participants: RET, SHC1:GRB2 [cytoplasm]
Where:
  SHC1:GRB2 = complex of SHC1, GRB2
References, PMID: 10409632

Reaction 43: Binding
Participants: GFRA1, GDNF
References, PMID: 9407096, 8657309

Reaction 44: Phosphorylation
Equation: PTK2B => PTK2B {phosphorylated residue} [cytoplasm]

Reaction 45: Phosphorylation
Equation: RPS6KB1 => RPS6KB1 {phosphorylated residue} [cytoplasm]

Reaction 46: Phosphorylation
Equation: TH => TH {O-phospho-serine at 31} [cytoplasm]

Reaction 47: Phosphorylation
Equation: CDK1 => CDK1 {phosphorylated residue} [Nucleus]

Reaction 48: Phosphorylation
Equation: FYN => FYN {phosphorylated residue} [cytoplasm]
Catalysed by: FYN
References, PMID: 12837245

Reaction 49: Phosphorylation
Equation: RET => RET {O-phospho-serine at 696} [plasma membrane]
Catalysed by: PRKAR2A
References, PMID: 11886862

Reaction 50: Phosphorylation
Equation: GAB2 => GAB2 {phosphorylated residue} [cytoplasm]

Reaction 51: Phosphorylation
Equation: JUN => JUN {phosphorylated residue} [cytoplasm]

Reaction 52: Phosphorylation
Equation: CDC25C => CDC25C {phosphorylated residue} [Nucleus]

Reaction 53: Phosphorylation
Equation: PLCG1 => PLCG1 {phosphorylated residue} [cytoplasm]

Reaction 54: Phosphorylation
Equation: DOK2 => DOK2 {phosphorylated residue} [cytoplasm]
Catalysed by: RET
References, PMID: 11470823

Reaction 55: Phosphorylation
Equation: MET => MET {phosphorylated residue} [cytoplasm]

Reaction 56: Phosphorylation
Equation: CRK => CRK {phosphorylated residue}

Reaction 57: Phosphorylation
Equation: MAPK1 => MAPK1 {phosphorylated residue} [cytoplasm]

Reaction 58: Phosphorylation
Equation: DOK4 => DOK4 {phosphorylated residue} [cytoplasm]
Catalysed by: RET
References, PMID: 11470823

Reaction 59: Phosphorylation
Equation: RET => RET {O4'-phospho-tyrosine at 1062} [Extracellular]
Catalysed by: RET
References, PMID: 16525057, 9407096, 8657309, 8674117, 11886862

Reaction 60: Phosphorylation
Equation: GAB1 => GAB1 {phosphorylated residue} [cytoplasm]

Reaction 61: Phosphorylation
Equation: MAP2K2 => MAP2K2 {phosphorylated residue} [cytoplasm]

Reaction 62: Phosphorylation
Equation: CBLB => CBLB {phosphorylated residue}

Reaction 63: Phosphorylation
Equation: MAP2K1 => MAP2K1 {phosphorylated residue} [cytoplasm]

Reaction 64: Phosphorylation
Equation: BCAR1 => BCAR1 {phosphorylated residue} [cytoplasm]

Reaction 65: Phosphorylation
Equation: PXN => PXN {phosphorylated residue} [cytoplasm]

Reaction 66: Phosphorylation
Equation: DOK1 => DOK1 {phosphorylated residue} [cytoplasm]

Reaction 67: Phosphorylation
Equation: DOK6 => DOK6 {phosphorylated residue} [cytoplasm]

Reaction 68: Phosphorylation
Equation: AKT1 => AKT1 {phosphorylated residue} [cytoplasm]

Reaction 69: Phosphorylation
Equation: PTK2 => PTK2 {phosphorylated residue} [cytoplasm]

Reaction 70: Phosphorylation
Equation: RAF1 => RAF1 {O-phospho-serine at 259} [cytoplasm]

Reaction 71: Phosphorylation
Equation: RPS6KA3 => RPS6KA3 {phosphorylated residue} [cytoplasm]

Reaction 72: Phosphorylation
Equation: CREB1 => CREB1 {O-phospho-serine at 133} [cytoplasm]

Reaction 73: Ubiquitination
Equation: RET => RET {ubiquitinated lysine} [plasma membrane]

Reaction 74: Phosphorylation
Equation: CBL => CBL {phosphorylated residue} [plasma membrane]

Reaction 75: Phosphorylation
Equation: SRC => SRC {phosphorylated residue} [cytoplasm]
Catalysed by: SRC
References, PMID: 11222636

Reaction 76: Phosphorylation
Equation: ATF1 => ATF1 {phosphorylated residue} [cytoplasm]

Reaction 77: Phosphorylation
Equation: NFKBIA => NFKBIA {phosphorylated residue} [cytoplasm]

Reaction 78: Phosphorylation
Equation: DOK5 => DOK5 {phosphorylated residue}

Reaction 79: Phosphorylation
Equation: PIK3R1 => PIK3R1 {phosphorylated residue} [cytoplasm]

Reaction 80: Phosphorylation
Equation: SHC1 => SHC1 {phosphorylated residue} [cytoplasm]

Reaction 81: Phosphorylation
Equation: MAPK3 => MAPK3 {phosphorylated residue} [cytoplasm]

Reaction 82: Phosphorylation
Equation: DOK5 => DOK5 {phosphorylated residue} [cytoplasm]
Catalysed by: RET
References, PMID: 11470823

Reaction 83: Phosphorylation
Equation: MAPK7 => MAPK7 {phosphorylated residue} [cytoplasm]
Catalysed by: MAP2K5
References, PMID: 11237712

Participating genes (37): AKT1, ATF1, BCAR1, CBL, CBLB, CDC25C, CDK1, CREB1, CRK, DOK1, DOK2, DOK4, DOK5, DOK6, FYN, GAB1, GAB2, JUN, MAP2K1, MAP2K2, MAPK1, MAPK3, MAPK7, MET, NFKBIA, PIK3R1, PLCG1, PTK2, PTK2B, PXN, RAF1, RET, RPS6KA3, RPS6KB1, SHC1, SRC, TH